# Lomefloxacin Drug Metabolism Action Pathway (SMP0143408)

Organism: Homo sapiens
Category: Metabolite Pathway / Drug Action

## Compounds and other labels in the diagram
Lomefloxacin